Organism: Homo sapiens
Source: UniProt family, family

Members (2):
CMKLR1, CMKLR2

Category: Chemokine-like receptor (CMKLR)